iECS88_1305: Translation
Organism: Escherichia coli S88
1 reaction and 1 gene.

reaction | equation | compartment | EC | gene rule | PMID
PSUDS: Pseudouridylate synthase | 2 H+ + Alpha-D-Ribose 5-phosphate + Uracil -> H2O + Pseudouridine 5 phosphate C9H11N2O9P | cytosol | - | rluD [ECS88_2782] | -